An enzyme

[Reaction]
  acetyl-CoA + L-leucine = CoA + N-acetyl-L-leucine

[Reactions in KEGG]
  Acetyl-CoA + L-Leucine <=> CoA + N-Acetyl-L-leucine (R01089)

[Substrates]
  acetyl-CoA; L-leucine

[Products]
  CoA; N-acetyl-L-leucine

This enzyme is leucine N-acetyltransferase.
EC 2.3.1.66
Class: Transferases > Acyltransferases > Transferring groups other than aminoacyl groups
Systematic name: acetyl-CoA:L-leucine N-acetyltransferase
Also called: leucine acetyltransferase

[Comment]
  Propanoyl-CoA can act as a donor, but more slowly. L-Arginine, L-valine, L-phenylalanine and peptides containing L-leucine can act as acceptors.

[History]
  EC 2.3.1.66 created 1983

[References]
  Suzukake S et al. Biosnthesis of leupeptin III. Isolation and properties of an enzyme synthesizing acetyl-L-leucine. J Antibiot 33:857-862 (1982)
